Multidrug exporters

Organism: Bacillus subtilis 168
Source: SubtiWiki functional category

Parent categories: Cellular processes > Transporters > Transporters/ other

Genes and their functions:
- ebrA (BSU_17300): multidrug resistance
   product: multidrug efflux transporter
   localization: cell membrane [PMID 17417881]
- ebrB (BSU_17290): multidrug resistance
   product: multidrug efflux transporter
   localization: cell membrane [PMID 17417881]
- yoeA (BSU_18370): export of plipastatin
   product: major exporter of plipastatin
   reaction: major exporter of plipastatin [PMID 39719240]
   localization: cell membrane (according to UniProt)
- yvaD (BSU_33560): unknown
   product: subunit of unidentified multidrug transporter
   localization: cell membrane (according to UniProt)
- yvaE (BSU_33570): unknown
   product: subunit of unidentified multidrug transporter
   localization: cell membrane (according to UniProt)
- yvdR (BSU_34500): unknown
   product: subunit of unidentified multidrug transporter
   localization: cell membrane (according to UniProt)
- yvdS (BSU_34490): unknown
   product: subunit of unidentified multidrug transporter
   localization: cell membrane (according to UniProt)
